Txn1: innate immunity interactions
Curated in InnateDB. Organism: Mus musculus.

- Txn1 interacts with Txnip (physical association). anti bait coimmunoprecipitation, blood, PMID 23994575